iSSON_1240: purine metabolism
Organism: Shigella sonnei Ss046
1 reaction and 1 gene.

- ATP + DAMP <-> ADP + DADP in the cytosol. Deoxyadenylate kinase (EC 2.7.4.11, 2.7.4.13, 2.7.4.3), encoded by adk [SSON_0461].